Pathway: abscisate biosynthesis
Organism: Oryza sativa subsp. japonica (Rice)

Class: Plant hormone biosynthesis

Member: Zeaxanthin epoxidase, chloroplastic, gene ZEP (Os04g0448900), UniProt Q0JCU7, EC 1.14.15.21
  all-trans-zeaxanthin + 4 reduced [2Fe-2S]-[ferredoxin] + 2 O2 + 4 H(+) = all-trans-violaxanthin + 4 oxidized [2Fe-2S]-[ferredoxin] + 2 H2O [RHEA:32443]
  Cofactors: FAD
  Location: Plastid, chloroplast membrane; Peripheral membrane protein. Plastid, chloroplast thylakoid membrane; Peripheral membrane protein
  Function: Zeaxanthin epoxidase that plays an important role in the xanthophyll cycle and abscisic acid (ABA) biosynthesis. Converts zeaxanthin into antheraxanthin and subsequently violaxanthin. Required for resistance to osmotic and drought stresses, seed development and dormancy.
